# Stmn1 (stathmin 1)

Organism: Rattus norvegicus
Source: PhosphoSitePlus regulatory sites

Modified sites with a known effect (4):
- S16 phosphorylation: KELEKRAsGQAFELI | domain Stathmin | process: apoptosis, inhibited; cytoskeletal reorganization | protein binding: TUBA1B (disrupted); TUBB (disrupted) | note: increase microtubule depolymerization | PMID 16982419; 25285524; 31933182
- S25 phosphorylation: QAFELILsPRSKESV | domain Stathmin | process: apoptosis, inhibited; cytoskeletal reorganization | note: increase microtubule depolymerization | PMID 25285524; 31933182
- S38 phosphorylation: SVPEFPLsPPKKKDL | domain Stathmin | process: apoptosis, inhibited; cytoskeletal reorganization | note: increase microtubule depolymerization | PMID 24302736; 25285524; 31933182
- S63 phosphorylation: AAEERRKsHEAEVLK | domain Stathmin | process: cytoskeletal reorganization | note: increase microtubule depolymerization; Regulates tubulin polymerization | PMID 24302736; 31933182

Protein type: Cytoskeletal
UniProt: P13668
